dTDP-glucose 4,6-dehydratase (strE, UniProt B1W376)

Organism: not recorded
Cofactors: NAD
EC: 4.2.1.46

Reactions catalysed
dTDP-D-glucose <=> 4,6-Dideoxy-4-oxo-dTDP-D-glucose + Water